L-tyrosine biosynthesis in Staphylococcus aureus (strain COL)

Class: Amino-acid biosynthesis

Sub-pathway: (4-hydroxyphenyl)pyruvate from prephenate (NAD(+) route)
Step 1 of 1: Prephenate dehydrogenase, gene tyrA (SACOL1401), UniProt Q5HG54, EC 1.3.1.12
  prephenate + NAD(+) = 3-(4-hydroxyphenyl)pyruvate + CO2 + NADH [RHEA:13869]
